Trans-4-coumarate biosynthesis in Populus tremuloides (Quaking aspen)

Class: Phenylpropanoid metabolism

Sub-pathway: trans-4-coumarate from trans-cinnamate
Step 1 of 1: Trans-cinnamate 4-monooxygenase, gene CYP73A13, UniProt O24312, EC 1.14.14.91
  (E)-cinnamate + reduced [NADPH--hemoprotein reductase] + O2 = (E)-4-coumarate + oxidized [NADPH--hemoprotein reductase] + H2O + H(+) [RHEA:10608]
  Cofactors: heme
  Location: Membrane; Single-pass membrane protein
  Function: Catalyzes the first oxidative step of the phenylpropanoid pathway in higher plants by transforming trans-cinnamate into p-coumarate (By similarity). The compounds formed by this pathway are essential components for lignification, pollination, and defense against ultraviolet light, predators and pathogens (By similarity).
  Evidence for the pathway: curator inference
